Ligand: CD1B
Organism: Homo sapiens
Protein name: T-cell surface glycoprotein CD1b

Receptors in cell-cell communication lists:
IL6ST (Interleukin-6 receptor subunit beta): listed by Cellinker (via LIANA), ICELLNET v2, NicheNet v2; Cytokine; PMID 35922511